Organism: Legionella pneumophila (strain Lens)

Sub-pathway: UDP from UMP (UMPK route)
Step 1 of 1: Uridylate kinase, gene pyrH (lpl1671), UniProt Q5WVY9, EC 2.7.4.22
  UMP + ATP = UDP + ADP [RHEA:24400]
  Regulation: Inhibited by UTP.
  Location: Cytoplasm
  Evidence for the pathway: by sequence model

Sub-pathway: CTP from UDP
Step 2 of 2: CTP synthase, gene pyrG (lpl1190), UniProt Q5WXA8, EC 6.3.4.2
  UTP + L-glutamine + ATP + H2O = CTP + L-glutamate + ADP + phosphate + 2 H(+) [RHEA:26426]
  L-glutamine + H2O = L-glutamate + NH4(+) [RHEA:15889]
  UTP + NH4(+) + ATP = CTP + ADP + phosphate + 2 H(+) [RHEA:16597]
  Regulation: Allosterically activated by GTP, when glutamine is the substrate; GTP has no effect on the reaction when ammonia is the substrate. The allosteric effector GTP functions by stabilizing the protein conformation that binds the tetrahedral intermediate(s) formed during glutamine hydrolysis. Inhibited by the product CTP, via allosteric rather than competitive inhibition.
  Evidence for the pathway: by sequence model

Pathway: CTP biosynthesis via de novo pathway (pyrimidine metabolism) in Legionella pneumophila (strain Lens).
